MNXR196098: 1,7-dimethylxanthine:oxygen oxidoreductase

Reaction: 1,7-Dimethyluric acid + H2O2 = O2 + 1,7-dimethylxanthine + H2O
Mass and charge balanced.
Compounds:
- 1,7-Dimethyluric acid (MNXM1370487; seedM:cpd15072), C7H8N4O3, charge 0, SMILES CN1C(=O)N=C2NC(=O)N(C)C2=C1O
- H2O2 (MNXM732620; chebi:16240), H2O2, charge 0, SMILES [H]OO[H]
- O2 (MNXM735438; chebi:15379), O2, charge 0, SMILES O=O
- 1,7-dimethylxanthine (MNXM758; chebi:25858), C7H8N4O2, charge 0, SMILES CN1C=NC2=C1C(=O)N(C)C(=O)N2
- H2O (WATER; mnx:WATER), H2O, charge 0, SMILES [H]O[H]
EC numbers: 1.17.3.2 (xanthine oxidase)

The same reaction in each source database:
- ModelSEED rxn07767 (1,7-dimethylxanthine:oxygen oxidoreductase; R07977; paraxanthine oxidase): H2O + O2 + Paraxanthine = H2O2 + 1,7-Dimethyluric acid
